MNXR144909: dethiobiotin:sulfur sulfurtransferase

Reaction: (4R,5S)-dethiobiotin (MNXM1020) + sulfur (MNXM1107418) + 2 S-adenosyl-L-methionine (MNXM1363767) + 2 e(-) (MNXM861) = 2 5'-deoxyadenosine (MNXM1103313) + biotin (MNXM304) + 2 L-methionine (MNXM738804)
Not balanced or not checked.
Compounds:
- (4R,5S)-dethiobiotin (MNXM1020; chebi:149473), C10H17N2O3, charge -1, SMILES C[C@@H]1NC(=O)N[C@@H]1CCCCCC(=O)[O-]
- sulfur (MNXM1107418; chebi:26833), S, charge 0, SMILES S
- S-adenosyl-L-methionine (MNXM1363767; chebi:59789), C15H23N6O5S, charge 1, SMILES C[S+](CC[C@H]([NH3+])C(=O)[O-])C[C@H]1O[C@@H](N2C=NC3=C2N=CN=C3N)[C@H](O)[C@@H]1O
- e(-) (MNXM861; chebi:10545)
- 5'-deoxyadenosine (MNXM1103313; chebi:17319), C10H13N5O3, charge 0, SMILES C[C@H]1O[C@@H](N2C=NC3=C2N=CN=C3N)[C@H](O)[C@@H]1O
- biotin (MNXM304; chebi:57586), C10H15N2O3S, charge -1, SMILES O=C([O-])CCCC[C@@H]1SC[C@@H]2NC(=O)N[C@@H]21
- L-methionine (MNXM738804; chebi:57844), C5H11NO2S, charge 0, SMILES CSCC[C@H]([NH3+])C(=O)[O-]
EC numbers: 2.8.1.6 (biotin synthase)

The same reaction in each source database:
- ModelSEED rxn14045 (dethiobiotin:sulfur sulfurtransferase; R01078): 2 S-Adenosyl-L-methionine + S + Dethiobiotin + 2 e- = 2 L-Methionine + BIOT + 2 5'-Deoxyadenosine
